MS 7
KEGG glycan G10742
Also called: (Gal)1 (GlcNAc)3 (LFuc)1 (Man)3 (Neu5Ac)1 (Asn)1

Properties
  Mass: 1695.6 (Asn)
  Composition: (Gal)1 (GlcNAc)3 (LFuc)1 (Man)3 (Neu5Ac)1 (Asn)1

Cross-references
  CCSD
  GlyTouCan: G84852GW
  JCGGDB: JCGG-STR012007

References
  Olczak M and Watorek W. Structural analysis of N-glycans from human neutrophil azurocidin. Biochem Biophys Res Commun 293:213-9 (2002) PMID:12054586
